EC 5.4.99.39: beta-amyrin synthase

Reaction catalysed:
- (S)-2,3-epoxysqualene = beta-amyrin
Other names: 2,3-oxidosqualene beta-amyrin cyclase
Comments:
- Some organism possess a monofunctional beta-amyrin synthase, other have a multifunctional enzyme that also catalyzes the synthesis of alpha-amyrin (EC 5.4.99.40) or lupeol (EC 5.4.99.41).
- Formerly EC 5.4.99.n1.
Class: Isomerases (EC 5.-.-.-) > Intramolecular transferases (EC 5.4.-.-) > Transferring other groups (EC 5.4.99.-)
Rhea reactions: (S)-2,3-epoxysqualene = beta-amyrin (RHEA:31007)
Pathways recorded on its proteins:
- Secondary metabolite biosynthesis; terpenoid biosynthesis (7)
- Terpene metabolism (1)

Swiss-Prot proteins (16 in 11 organisms):
- Arabidopsis thaliana (Mouse-ear cress): LUP1 (Q9C5M3), LUP2 (Q8RWT0), BAS (B6EXY6)
- Barbarea vulgaris (Yellow rocket) (Erysimum barbarea): LUP5 (A0A0U2U4F3)
- Betula platyphylla (Asian white birch): OSCBPY (Q8W3Z1)
- Bruguiera gymnorhiza (Burma mangrove) (Rhizophora gymnorhiza): BAS (A8CDT2)
- Citrus sinensis (Sweet orange) (Citrus aurantium var. sinensis): OSC2 (A0A067FI21)
- Glycyrrhiza glabra (Licorice): bAS1 (Q9MB42)
- Kalopanax septemlobus (Castor aralia) (Acanthopanax septemlobus): BAS1 (A0A0S2IHL6)
- Panax ginseng (Korean ginseng): OSCPNY1 (O82140), OSCPNY2 (O82146)
- Pisum sativum (Garden pea) (Lathyrus oleraceus): OSCPSM (Q9LRH7), OSCPSY (Q9LRH8)
- Saponaria officinalis (Common soapwort) (Lychnis saponaria): bAS1 (A0AAW1L0L7)
- Solanum lycopersicum (Tomato) (Lycopersicon esculentum): TTS1 (E7DN63), TTS2 (E7DN64)
